Compound: Cabergoline
KEGG compound C08187

## Properties
* Formula: C26H37N5O2
* Exact mass: 451.2947
* Mol weight: 451.60

## Comment
* Same as: D00987

## Cross-references
* CAS: 81409-90-7
* PubChem: 10387
* ChEBI: 3286
* J-GLOBAL: J134.029H
